# SSH1
Organism: Homo sapiens
Modification: dephosphorylation
Protein name: Protein phosphatase Slingshot homolog 1

Substrates and sites (the sources may list a subunit or partner of the modifying enzyme):
1. CFL1: Ser3 [DEPOD, HPRD; PMID 11832213, 14531860, 12684437]
2. CFL2: Ser3 [HPRD; PMID 12684437]
3. CORO1B: Ser2 [DEPOD; PMID 17350576]
4. DSTN: Ser3 [DEPOD; PMID 11832213]
5. LIMK1: Thr508 [DEPOD; PMID 15660133]